Candidate Homo sapiens genes, from OCR of the figure and alias matching: RIGI, MAVS, TRAF6, TRAF5, BCL2, BAX

Caption: MIRI-induced reactive oxygen species (ROS) activates the RIG-I signaling cascade - at least in part - by RNA generated during myocardial death, in which MAVS plays the role of a hub to regulate downstream signaling: MAVS recruits and interacts with transforming growth factor-β-activated kinase 1 (TAK1) and tumor necrosis factor-associated factor family 6 (TRAF6), and participates in the mitogen-activated protein kinase/JNK signaling pathway, which triggers apoptosis-related pathways that induce cardiomyocyte apoptosis, immune cell infiltration and adverse ventricular remodeling such as increased fibrosis and impaired angiogenesis in vivo. MAVS deficiency prevents cardiomyocyte apoptosis and reduces immune cell infiltration and fibrosis, while promoting angiogenesis. JNK inhibition protects against MIRI. The graphics were generated with BioRender (https://app.biorender.com)
Paper: Myocardial mitochondrial antiviral signaling protein promotes heart Ischemia-reperfusion injury via RIG-I signaling in mice. Zhenyu Kang, et al. Nat Commun. 2025;16(NA). PMC12130335, F9
Pathway figure: MAVS’ role in MIRI
